MNXR172842: 4-hydroxy-tetrahydrodipicolinate reductase

Reaction: Enzyme-NADPH complex = DHPR + NADPH
Not balanced or not checked.
Compounds:
- Enzyme-NADPH complex (MNXM1100141; sabiorkM:30955)
- DHPR (MNXM1100186; sabiorkM:31077)
- NADPH (MNXM738702; chebi:57783), C21H26N7O17P3, charge -4, SMILES NC(=O)C1=CN([C@@H]2O[C@H](COP(=O)([O-])OP(=O)([O-])OC[C@H]3O[C@@H](N4C=NC5=C4N=CN=C5N)[C@H](OP(=O)([O-])[O-])[C@@H]3O)[C@@H](O)[C@H]2O)C=CC1
EC numbers: 1.17.1.8 (4-hydroxy-tetrahydrodipicolinate reductase)

The same reaction in each source database:
- SABIO-RK 15058: NADPH + DHPR = Enzyme-NADPH complex
